RFTN1: pathway-derived functional interactions
Reactome functional interaction network. Organism: Homo sapiens.

RFTN1 is acted on by [expression control] MEF2C, NFKB1.